Causal activity model. Organism: Mus musculus.

1. activity of Lipa [mutant phenotype: PMID 19179613]
   occurs in: spleen [PMID 19179613]
   is causally upstream of or within neutral lipid metabolic process [mutant phenotype: PMID 19179613]
2. activity of Lipa [mutant phenotype: PMID 19179613]
   occurs in: thymus [PMID 19179613]
   is causally upstream of or within neutral lipid metabolic process [mutant phenotype: PMID 19179613]
3. activity of Lipa [mutant phenotype: PMID 19179613]
   occurs in: thymus [PMID 19179613]
   is causally upstream of or within T cell differentiation [mutant phenotype: PMID 19179613]
4. activity of Lipa [mutant phenotype: PMID 19179613]
   is causally upstream of or within thymus development [mutant phenotype: PMID 19179613]
5. activity of Lipa [mutant phenotype: PMID 19179613]
   is causally upstream of or within spleen development [mutant phenotype: PMID 19179613]
6. activity of Lipa [mutant phenotype: PMID 19179613]
   is causally upstream of or within T cell apoptotic process [mutant phenotype: PMID 19179613]
7. activity of Lipa [mutant phenotype: PMID 19179613]
   is causally upstream of or within T cell proliferation [mutant phenotype: PMID 19179613]
8. activity of Lipa [mutant phenotype: PMID 19179613]
   is causally upstream of or within positive regulation of T cell receptor signaling pathway [mutant phenotype: PMID 19179613]
9. activity of Lipa [mutant phenotype: PMID 19179613]
   is causally upstream of or within gene expression [mutant phenotype: PMID 19179613]
10. activity of Lipa [mutant phenotype: PMID 19179613]
   is causally upstream of or within multicellular organismal-level homeostasis [mutant phenotype: PMID 19179613]

Gene products: Lipa

Model: Lipa mouse PMID:19179613